Operon: dusC
Organism: Escherichia coli K-12 MG1655
Source: RegulonDB 14.5
Location: 2229438-2230385, reverse strand
Promoter sequences: the transcription start is the capital letter

Genes in order:
1. dusC (b2140): tRNA-dihydrouridine16 synthase

Transcription units:
- dusC, from promoter dusCp, start -10 from dusC, sequence ctctttgcagacctttaatccgctgaccataggcgctaacatagcgcctcatttttttgcGggtgatgatatgcgtgtgtt. Weak evidence.
